Androstanols
Rodentia, Comparative Toxicogenomics Database, MeSH D000732

Interactions in context:
- Androstanols binds to and results in increased activity of NR1I2 protein (PMID 16054614)
